Antagonism, Smoothened receptor leads to Increase, Orofacial clefting
Key event relationship 2894, AOP-Wiki
Upstream event: Antagonism, Smoothened receptor
Downstream event: Increase, Orofacial clefting

Taxa (evidence): mouse (high)
Life stages: Embryo (high)
Sex: Unspecific

Part of:
- Antagonism of Smoothened receptor leading to orofacial clefting (AOP 460)

Description:
The Smoothened (SMO) receptor is Class F G protein coupled receptor involved in signal transduction of the Sonic Hedgehog (SHH) pathway. It includes distinct functional groups including ligand binding pockets, cysteine rich domain (CRD), transmembrane helix (TM), extracellular loop (ECL), intracellular loop (ICL), and a carboxyl-terminal tail (C-term tail) (Arensdorf, Marada et al. 2016). SMO signaling is dependent upon its relocation to a subcellular location. This relocation occurs in the primary cilium (PC) in vertebrates (Huangfu and Anderson 2005). Relocation of SMO to the PC typically occurs within ~20 minutes of agonist stimulation (Arensdorf, Marada et al. 2016).
In the absence of SHH ligand, the Patched (PTCH) receptor suppresses the activation of SMO. When HH ligand binds to PTCH, suppression on SMO is released and SMO can relocate, accumulate, and signal to intracellular effectors (Denef, Neubüser et al. 2000, Rohatgi and Scott 2007). It has been shown that SMO localization to the tip of the primary cilia is essential for the SHH signaling cascade in vertebrates (Corbit, Aanstad et al. 2005, Rohatgi, Milenkovic et al. 2007, Rohatgi, Milenkovic et al. 2009). This relocation then leads to signaling to effectors resulting in the activation of the GLI transcription factors and the subsequent induction of HH target gene expression (Alexandre, Jacinto et al. 1996, Von Ohlen and Hooper 1997). Antagonism of SMO disrupts the downstream signaling cascade of SHH and if disrupted during critical periods of development can lead birth defects including OFCs.

Evidence collection:
Pubmed was used as the primary database for evidence collection. Searches are organized by the date and search terms used in the supplementary table. Search results were initially screened through review of the title and abstract for potential for data relating antagonism of SMO and OFCs. Each selected publication and its’ data were then examined to determine if support or lack thereof existed for this KER. Papers that did not show any data relating to this KER were discarded. The search is detailed below in Table 1.
Table 1: KER 2894 literature search

Biological plausibility:
There is high biological plausibility of this relationship.The SHH pathway is well understood to be fundamental to proper embryonic development and that aberrant SHH signaling during embryonic development can cause birth defects including orofacial clefts (OFCs).

Empirical evidence:
- in vitro- It should be noted that OFC cannot be evaluated in vitro. The evidence presented below is intended to further support the in vivo evidence and offers support of which stressors might cause an OFC and their possible mechanism.
- A small molecule screen of 10,000 compounds identified six inhibitors of SHH signaling, four of which bind directly to SMO (SANT1-4). Screening was conducted using NIH 3T3 SHH LightII cells cultured in media conditioned from HEK 293 transfected to stably express Shh-N. Cells were dosed with the compound library at 0.714ug/ml and SHH activity was quantified at 30h using Renilla luciferase activity. A fluorescent binding assay using BODIPY-cyclopamine was used to verify binding to SMO for the SANT compounds. Dose response reported as IC50 for the inhibition of SHH signaling was conducting in NIH 3T3 SHH light2, NIH 3T3 SmoA1-Light2, P2 Ptch1-/- (mouse embryonic fibroblasts) (Chen, Taipale et al. 2002).
Compound/Cell | SHH-Light2 (nM) | SmoA1-Light2 (nM) | Ptch1-/- (nM)
SANT-1 | 20 | 30 | 20
SANT-2 | 30 | 70 | 50
SANT-3 | 100 | 80 | 80
SANT-4 | 200 | 300 | 300
-
- Direct binding of cyclopamine to SMO was verified using a photoaffinity form of cyclopamine (PA-cyclopamine). PA-cyclopamine had previously been shown to inhibit SHH signaling in NIH 3T3 Shh-LightII cells with similar IC50 values to cyclopamine (300nm and 150nm respectively) (Taipale, Chen et al. 2000). Binding to SMO was verified using a COS-1 (fibroblast, monkey) line transfected to over express SMO. The location of cyclopamine binding was further investigated using BODIPY- cyclopamine and COS-1 cells modified to lack either a N-terminal, extracellular cysteine-rich domain, or the cytoplasmic C terminal of SMO. The findings support that cyclopamine does not require these domains and instead binds directly to the heptahelical domain (Chen, Taipale et al. 2002).
- In vivo
- The presence of critical periods for disruption of SHH was investigated using C57BL/6J mice. Vismodegib was suspended at 3mg/ml in 0.5% methyl cellulose and 0.2% tween. Pregnant dams were administered 40mg/kg vismodegib at GD7.0, 7.25, 7.5, 7.75, 8.0, 8.25,8.5, 8.625, 8.75, 8.875, 9.0, 9.25, 9.5, 9.75, and 10.0. Cyclopamine was dosed at 120mg/kg/d via subcutaneous infusion between GD8.25-9.375. Pregnant dams were euthanized at GD17 and fetal specimens were collected and fixed for imaging. The control group consisted of fetuses exposed to 0.5% methyl cellulose and 0.2% tween at GD7.75, 8.875, or 9.5. Acute exposure to vismodegib resulted in a peak incidence of lateral cleft lip and palate at GD8.875 (13%). Exposure at GD9.0 and 10.0 resulted in clefts of the secondary palate only (34%). A higher penetrance (81%) was found for cyclopamine exposure (Heyne, Melberg et al. 2015).
- Timed pregnant C57B1/6J mice were treated with cyclopamine from GD 8.25-9.5 by subcutaneous infusion (160mg/kg/d) or at GD 8.5 with AZ75 (potent cyclopamine analog) via oral gavage (40 or 80mg/kg). Exposure to cyclopamine resulted in lateral cleft lip and cleft palate defects attributed to a deficiency of midline and lower medial nasal prominence tissue. Both drugs infrequently resulted in an intermediate phenotype of median CLP. Cyclopamine caused gross facial malformations in 5/14 litters with an intra-litter penetrance of clefting of 50%. AZ75 dosed at 80mg/kg caused all embryos to resorb. At 40mg/kg AZ75 caused gross facial malformations in 6/7 litters (Lipinski, Song et al. 2010).
- Timed pregnant C57B1/6J mice were administered cyclopamine via micro osmotic pumps (120mg/kg/d) surgically implanted at GD 8.25. Dams were euthanized on GD 17. 25/45 of the cyclopamine exposed fetuses presented with a cleft compared to 0/39 for the control group (Lipinski, Holloway et al. 2014).
- Pregnant Sprague Dawley rats were dosed with 240mg/kg of cyclopamine (oral gavage once daily) from GD 6.0-9.0. Craniofacial malformations were noted including cebocephaly, microphthalmia, hydrocephaly, exencephaly, and anencephaly. Parallel experimentation in golden hamsters found that 170mg/kg of cyclopamine was sufficient to cause malformations including cleft lip and palate (Keeler 1975).
- C57BL/6J and A/J mice were dosed with single doses of jervine (70, 150,300mg/kg gavage) on either GD 8, 9, 10. A dose response pattern of CLP was seen for both strains with dosing on GD 8. A dose response pattern for CP was found for C57BL/6J for treatment on GD 9 or 10 but not at GD 8(Omnell, Sim et al. 1990).

Known modulating factors:
Modulating Factor (MF) | MF Specification | Effect(s) on the KER | Reference(s)
Further work is needed to increase the understanding of this relationship and its’ modulating factors. | | |

Response-response relationship:
Further work is needed to address these questions and create a better understanding of this relationship.

Time scale:
Relocation of SMO to the PC typically occurs within ~20 minutes of agonist stimulation (Arensdorf, Marada et al. 2016). No data was found on how fast antagonism of SMO will stop its’ relocation to the primary cilia. Further work is needed to increase the understanding of this relationship and its’ time scale

Feedback loops:
Further work is needed to increase the understanding of this relationship and shed light on what other feedback/forward loops are at play.

Taxonomic applicability:
The nonadjacent relationship between antagonism of SMO and orofacial clefting (OFCs) has been shown repeatedly in mice models as detailed in the empirical evidence section. The relationship is biologically plausible in human, but to date no specific experiments have addressed this question. The SHH pathway is well understood to be fundamental to proper embryonic development and that aberrant SHH signaling during embryonic development can cause birth defects including orofacial clefts (OFCs). For this reason, this KER is applicable to the embryonic stage with a high level of confidence.

References:
Alexandre, C., A. Jacinto and P. W. Ingham (1996). "Transcriptional activation of hedgehog target genes in Drosophila is mediated directly by the cubitus interruptus protein, a member of the GLI family of zinc finger DNA-binding proteins." Genes Dev 10(16): 2003-2013.
Arensdorf, A. M., S. Marada and S. K. Ogden (2016). "Smoothened Regulation: A Tale of Two Signals." Trends Pharmacol Sci 37(1): 62-72.
Byrne, E. F. X., G. Luchetti, R. Rohatgi and C. Siebold (2018). "Multiple ligand binding sites regulate the Hedgehog signal transducer Smoothened in vertebrates." Current Opinion in Cell Biology 51: 81-88.
Byrne, E. F. X., R. Sircar, P. S. Miller, G. Hedger, G. Luchetti, S. Nachtergaele, M. D. Tully, L. Mydock-McGrane, D. F. Covey, R. P. Rambo, M. S. P. Sansom, S. Newstead, R. Rohatgi and C. Siebold (2016). "Structural basis of Smoothened regulation by its extracellular domains." Nature 535(7613): 517-522.
Chen, J. K., J. Taipale, M. K. Cooper and P. A. Beachy (2002). "Inhibition of Hedgehog signaling by direct binding of cyclopamine to Smoothened." Genes Dev 16(21): 2743-2748.
Chen, J. K., J. Taipale, K. E. Young, T. Maiti and P. A. Beachy (2002). "Small molecule modulation of Smoothened activity." Proc Natl Acad Sci U S A 99(22): 14071-14076.
Corbit, K. C., P. Aanstad, V. Singla, A. R. Norman, D. Y. R. Stainier and J. F. Reiter (2005). "Vertebrate Smoothened functions at the primary cilium." Nature 437(7061): 1018-1021.
Denef, N., D. Neubüser, L. Perez and S. M. Cohen (2000). "Hedgehog induces opposite changes in turnover and subcellular localization of patched and smoothened." Cell 102(4): 521-531.
Dwyer, J. R., N. Sever, M. Carlson, S. F. Nelson, P. A. Beachy and F. Parhami (2007). "Oxysterols are novel activators of the hedgehog signaling pathway in pluripotent mesenchymal cells." J Biol Chem 282(12): 8959-8968.
Heyne, G. W., C. G. Melberg, P. Doroodchi, K. F. Parins, H. W. Kietzman, J. L. Everson, L. J. Ansen-Wilson and R. J. Lipinski (2015). "Definition of critical periods for Hedgehog pathway antagonist-induced holoprosencephaly, cleft lip, and cleft palate." PLoS One 10(3): e0120517.
Huang, P., D. Nedelcu, M. Watanabe, C. Jao, Y. Kim, J. Liu and A. Salic (2016). "Cellular Cholesterol Directly Activates Smoothened in Hedgehog Signaling." Cell 166(5): 1176-1187.e1114.
Huang, P., S. Zheng, B. M. Wierbowski, Y. Kim, D. Nedelcu, L. Aravena, J. Liu, A. C. Kruse and A. Salic (2018). "Structural Basis of Smoothened Activation in Hedgehog Signaling." Cell 174(2): 312-324.e316.
Huangfu, D. and K. V. Anderson (2005). "Cilia and Hedgehog responsiveness in the mouse." Proc Natl Acad Sci U S A 102(32): 11325-11330.
Keeler, R. F. (1975). "Teratogenic effects of cyclopamine and jervine in rats, mice and hamsters." Proc Soc Exp Biol Med 149(1): 302-306.
Kobilka, B. K. (2007). "G protein coupled receptor structure and activation." Biochimica et Biophysica Acta (BBA) - Biomembranes 1768(4): 794-807.
Lipinski, R. J., H. T. Holloway, S. K. O'Leary-Moore, J. J. Ament, S. J. Pecevich, G. P. Cofer, F. Budin, J. L. Everson, G. A. Johnson and K. K. Sulik (2014). "Characterization of subtle brain abnormalities in a mouse model of Hedgehog pathway antagonist-induced cleft lip and palate." PLoS One 9(7): e102603.
Lipinski, R. J., C. Song, K. K. Sulik, J. L. Everson, J. J. Gipp, D. Yan, W. Bushman and I. J. Rowland (2010). "Cleft lip and palate results from Hedgehog signaling antagonism in the mouse: Phenotypic characterization and clinical implications." Birth Defects Res A Clin Mol Teratol 88(4): 232-240.
Millington, G., K. H. Elliott, Y. T. Chang, C. F. Chang, A. Dlugosz and S. A. Brugmann (2017). "Cilia-dependent GLI processing in neural crest cells is required for tongue development." Dev Biol 424(2): 124-137.
Myers, Benjamin R., N. Sever, Yong C. Chong, J. Kim, Jitendra D. Belani, S. Rychnovsky, J. F. Bazan and Philip A. Beachy (2013). "Hedgehog Pathway Modulation by Multiple Lipid Binding Sites on the Smoothened Effector of Signal Response." Developmental Cell 26(4): 346-357.
Nachtergaele, S., L. K. Mydock, K. Krishnan, J. Rammohan, P. H. Schlesinger, D. F. Covey and R. Rohatgi (2012). "Oxysterols are allosteric activators of the oncoprotein Smoothened." Nat Chem Biol 8(2): 211-220.
Nachtergaele, S., L. K. Mydock, K. Krishnan, J. Rammohan, P. H. Schlesinger, D. F. Covey and R. Rohatgi (2012). "Oxysterols are allosteric activators of the oncoprotein Smoothened." Nature Chemical Biology 8(2): 211-220.
Omnell, M. L., F. R. Sim, R. F. Keeler, L. C. Harne and K. S. Brown (1990). "Expression of Veratrum alkaloid teratogenicity in the mouse." Teratology 42(2): 105-119.
Qi, X., H. Liu, B. Thompson, J. McDonald, C. Zhang and X. Li (2019). "Cryo-EM structure of oxysterol-bound human Smoothened coupled to a heterotrimeric Gi." Nature 571(7764): 279-283.
Rana, R., C. E. Carroll, H.-J. Lee, J. Bao, S. Marada, C. R. R. Grace, C. D. Guibao, S. K. Ogden and J. J. Zheng (2013). "Structural insights into the role of the Smoothened cysteine-rich domain in Hedgehog signalling." Nature Communications 4(1): 2965.
Rohatgi, R., L. Milenkovic, R. B. Corcoran and M. P. Scott (2009). "Hedgehog signal transduction by Smoothened: pharmacologic evidence for a 2-step activation process." Proc Natl Acad Sci U S A 106(9): 3196-3201.
Rohatgi, R., L. Milenkovic and M. P. Scott (2007). "Patched1 regulates hedgehog signaling at the primary cilium." Science 317(5836): 372-376.
Rohatgi, R. and M. P. Scott (2007). "Patching the gaps in Hedgehog signalling." Nat Cell Biol 9(9): 1005-1009.
Taipale, J., J. K. Chen, M. K. Cooper, B. Wang, R. K. Mann, L. Milenkovic, M. P. Scott and P. A. Beachy (2000). "Effects of oncogenic mutations in Smoothened and Patched can be reversed by cyclopamine." Nature 406(6799): 1005-1009.
Von Ohlen, T. and J. E. Hooper (1997). "Hedgehog signaling regulates transcription through Gli/Ci binding sites in the wingless enhancer." Mech Dev 68(1-2): 149-156.
Wang, C., H. Wu, V. Katritch, G. W. Han, X. P. Huang, W. Liu, F. Y. Siu, B. L. Roth, V. Cherezov and R. C. Stevens (2013). "Structure of the human smoothened receptor bound to an antitumour agent." Nature 497(7449): 338-343.